Organism: Pseudomonas aeruginosa PAO1
Location: Cytoplasmic Membrane
General function: transport, response to stimulus, transmembrane transport

Protein: drug efflux transporter (PA5160); also called emrB; pmrB